Organism: Mus musculus

Receptors in cell-cell communication lists:
1. Kcnj6 (G protein-activated inward rectifier potassium channel 2): listed by CellTalkDB; PMID 27074662

Ligand: Gnb2
Protein name: Guanine nucleotide-binding protein G(I)/G(S)/G(T) subunit beta-2